Data on one enzyme class from the literature (BRENDA)
Reaction: acetyl-CoA + an N-terminal L-methionyl-L-asparaginyl-[protein] = an N-terminal Nalpha-acetyl-L-methionyl-L-asparaginyl-[protein] + CoA
Natural substrates and products in Homo sapiens: acetyl-CoA + an N-terminal L-methionyl-L-asparaginyl-[protein] -> an N-terminal Nalpha-acetyl-L-methionyl-L-asparginyl-[protein] + CoA [Oishi 2018]; acetyl-CoA + an N-terminal L-methionyl-L-aspartyl-[protein] -> an N-terminal Nalpha-acetyl-L-methionyl-L-aspartyl-[protein] + CoA [Oishi 2018]; acetyl-CoA + an N-terminal L-methionyl-L-glutamyl-[protein] -> an N-terminal Nalpha-acetyl-L-methionyl-L-glutamyl-[protein] + CoA [Oishi 2018]; acetyl-CoA + N-terminal L-methionyl-L-glutaminyl-[influenza virus PA-X] -> N-terminal Nalpha-acetyl-L-methionyl-L-glutaminyl-[influenza virus PA-X] + CoA [Oishi 2018]; the enzyme NatB acetylates the N-terminal amino acid of polymerase acidic proteins, especially PA-X, of influenza A virus. NatB prefers to acetylate proteins beginning with Met-Asp, Met-Glu, and Met-Asn in yeast and mammals [Oishi 2018]
Substrates and products in Homo sapiens: acetyl-CoA + MFGPEEGGRWGRPVGRRRRRPVRVYP -> CoA + N-acetyl-MFGPEEGGRWGRPVGRRRRRPVRVYP [Evjenth 2009]; acetyl-CoA + MIGPEEGGRWGRPVGRRRRRPVRVYP -> CoA + N-acetyl-MIGPEEGGRWGRPVGRRRRRPVRVYP [Evjenth 2009]; acetyl-CoA + MLALISRRWGRPVGRRRRRPVRVYP -> CoA + N-acetyl-MLALISRRWGRPVGRRRRRPVRVYP [Evjenth 2009]; acetyl-CoA + MLDPEEGGRWGRPVGRRRRRPVRVYP -> CoA + N-acetyl-MLDPEEGGRWGRPVGRRRRRPVRVYP [Evjenth 2009]; acetyl-CoA + MLGPEGGRWGRPVGRRRRRPVRVYP -> CoA + N-acetyl-MLGPEGGRWGRPVGRRRRRPVRVYP [Evjenth 2009]; acetyl-CoA + MLGTEEGGRWGRPVGRRRRRPVRVYP -> CoA + N-acetyl-MLGTEEGGRWGRPVGRRRRRPVRVYP [Evjenth 2009]; acetyl-CoA + MLGTGPARWGRPVGRRRRRPVRVYP -> CoA + N-acetyl-MLGTGPARWGRPVGRRRRRPVRVYP [Evjenth 2009]; acetyl-CoA + MLLPEEGGRWGRPVGRRRRRPVRVYP -> CoA + N-acetyl- MLLPEEGGRWGRPVGRRRRRPVRVYP [Evjenth 2009]; acetyl-CoA + MLRPEEGGRWGRPVGRRRRRPVRVYP -> CoA + N-acetyl-MLRPEEGGRWGRPVGRRRRRPVRVYP [Evjenth 2009]; no activity with MKEEVKGRWGRPVGRRRRRPVRVYP and MDELFPLRWGRPVGRRRRRPVRVYP [Evjenth 2009]; the enzyme also shows lysine Nepsilon-acetyltransferase activity with histone 4 [Evjenth 2009]; the enzyme preferably acetylates oligopeptides with N-termini Met-Leu-Xxx-Pro. Furthermore, the enzyme autoacetylates lysines 34, 37, and 140 in vitro [Evjenth 2009]; acetyl-CoA + N-terminal L-methionyl-L-glutaminyl-[influenza virus PA-X] -> N-terminal Nalpha-acetyl-L-methionyl-L-glutaminyl-[influenza virus PA-X] + CoA (the enzyme NatB acetylates the N-terminal amino acid of polymerase acidic proteins, especially PA-X, of influenza A virus. PA-X starts with Met-Glu. Preparation of a series of plasmids encoding PA-X mutants, which possess a NatB-permissive substitution at the second amino acid of E to D (PA-X E2D), to N (PA-X E2N), or to A (PA-X E2A), which is recognized by NatA, but not NatB, or to P (PA-X E2P)) [Oishi 2018]
Cofactors in Homo sapiens: acetyl-CoA [Oishi 2018]
KM in Homo sapiens: 0.0069 mM for acetyl-CoA (at pH 8.5 and 37°C) [Evjenth 2009]; 0.079 mM for MLGPEGGRWGRPVGRRRRRPVRVYP (at pH 8.5 and 37°C) [Evjenth 2009]; 0.091 mM for MLDPEEGGRWGRPVGRRRRRPVRVYP (at pH 8.5 and 37°C) [Evjenth 2009]; 0.185 mM for MIGPEEGGRWGRPVGRRRRRPVRVYP (at pH 8.5 and 37°C) [Evjenth 2009]; 0.19 mM for MLALISRRWGRPVGRRRRRPVRVYP (at pH 8.5 and 37°C) [Evjenth 2009]; 0.32 mM for MLGTGPARWGRPVGRRRRRPVRVYP (at pH 8.5 and 37°C) [Evjenth 2009]; 0.416 mM for MLGTEEGGRWGRPVGRRRRRPVRVYP (at pH 8.5 and 37°C) [Evjenth 2009]; 0.46 mM for MLRPEEGGRWGRPVGRRRRRPVRVYP (at pH 8.5 and 37°C) [Evjenth 2009]; 0.478 mM for MLLPEEGGRWGRPVGRRRRRPVRVYP (at pH 8.5 and 37°C) [Evjenth 2009]; 3.734 mM for MFGPEEGGRWGRPVGRRRRRPVRVYP (at pH 8.5 and 37°C) [Evjenth 2009]
kcat in Homo sapiens: 0.038 s-1 for MLGTGPARWGRPVGRRRRRPVRVYP (at pH 8.5 and 37°C) [Evjenth 2009]; 0.093 s-1 for MLGTEEGGRWGRPVGRRRRRPVRVYP (at pH 8.5 and 37°C) [Evjenth 2009]; 0.11 s-1 for MLALISRRWGRPVGRRRRRPVRVYP (at pH 8.5 and 37°C) [Evjenth 2009]; 0.12 s-1 for MLGPEGGRWGRPVGRRRRRPVRVYP (at pH 8.5 and 37°C) [Evjenth 2009]; 0.12 s-1 for MLDPEEGGRWGRPVGRRRRRPVRVYP (at pH 8.5 and 37°C) [Evjenth 2009]; 0.18 s-1 for MIGPEEGGRWGRPVGRRRRRPVRVYP (at pH 8.5 and 37°C) [Evjenth 2009]
Function in Homo sapiens: malfunction (enzyme knockdown disrupts normal cell-cycle progression and induces cell growth inhibition. Enzyme knockdown results in an increase in G0/G1-phase cells) [Starheim 2008]; physiological function (the enzyme Naa50p is important for chromosome segregation) [Evjenth 2009]; evolution (Nat3p and Mdm20p subunits form a heterodimer, named NatB, which is a member of the NAT family) [Oishi 2018]; malfunction (shutoff activity of influenza A viral PA-X is suppressed in NatB-deficient cells, and PA-X mutants that are not acetylated by NatB show reduced shutoff activities. Polymerase acidic proteins (PAs) that are not acetylated by NatB lost their function in the viral polymerase complex) [Oishi 2018]; Naa20 and Naa25 are the components of enzyme complex NatB [Oishi 2018]; physiological function (N-terminal acetylation is a major posttranslational modification in eukaryotes catalyzed by N-terminal acetyltransferases (NATs), NatA through NatF. N-terminal acetylation modulates diverse protein functions. The N-terminal acetylation by NatB, which comprises the subunits NAA20 and NAA25, is involved in the shutoff activity of influenza virus PA-X. PA-X must be N-terminally acetylated by NatB for its shutoff activity. PA-X cleaves host mRNAs via its endonuclease activity to suppress host protein expression) [Oishi 2018]
Source tissue in Homo sapiens: CAL-62 cell [Starheim 2008]; HeLa cell [Starheim 2008, Evjenth 2009]
Variants in Homo sapiens: R84A (the mutant has more than 80% less activity than the wild type enzyme) [Evjenth 2009]; Y124F (the mutant has about 90% less activity than the wild type enzyme) [Evjenth 2009]; construction of NAA20-KO or NAA25-KO cells. Wild-type, NAA20-KO, or NAA25-KO cells are transfected with plasmids encoding PB2, PB1, PA, and NP, with a plasmid for the expression of viral RNA encoding the firefly luciferase, and with a plasmid encoding Renilla luciferase as a transfection control [Oishi 2018]
Subunits in Homo sapiens: Naa20 and Naa25 are the components of enzyme complex NatB [Oishi 2018]
Cloning in Homo sapiens: expressed in Escherichia coli [Evjenth 2009]
Natural substrates and products in Candida albicans: acetyl-CoA + an N-terminal L-methionyl-L-asparaginyl-[protein] -> an N-terminal Nalpha-acetyl-L-methionyl-L-asparginyl-[protein] + CoA [Hong 2017]; acetyl-CoA + an N-terminal L-methionyl-L-aspartyl-[protein] -> an N-terminal Nalpha-acetyl-L-methionyl-L-aspartyl-[protein] + CoA [Hong 2017]; acetyl-CoA + an N-terminal L-methionyl-L-glutaminyl-[protein] -> an N-terminal Nalpha-acetyl-L-methionyl-L-glutaminyl-[protein] + CoA [Hong 2017]; acetyl-CoA + an N-terminal L-methionyl-L-glutamyl-[protein] -> an N-terminal Nalpha-acetyl-L-methionyl-L-glutamyl-[protein] + CoA [Hong 2017]
Substrates and products in Candida albicans: substrate specificity of NatB is determined by the first two amino acids of the substrate protein/peptide. The substrate's N-terminus is anchored into the NatB catalytic pocket by hydrogen bonds. The first two amino acids Met and Asp of a substrate peptide mediate the major interactions with the active site in the Naa20 subunit. The hydrogen bonds between the substrate Asp and pocket residues of Naa20 are essential to determine the NatB substrate specificity. A hydrogen bond between the amino group of the substrate Met and a carbonyl group in the Naa20 active site directly anchors the substrate toward acetyl-CoA. NatB has a unique substrate specificity different from all other NATs, which requires acidic amino acids or their amides at the second position. No activity with the NatC substrate MLRFVTANSQDNGRPVGRK and with the NatA substrate SASEAG [Hong 2017]
Cofactors in Candida albicans: acetyl-CoA [Hong 2017]
Inhibitors (-) in Candida albicans: CoA-MDSEVAALVID (a bisubstrate inhibitor) [Hong 2017]
Function in Candida albicans: evolution (the family of N-terminal acetyltransferases (NATs) has six subtypes with their unique substrate specificity, NatA-NatF. The substrate specificity of Nats is determined by the first two amino acids of the substrate protein/peptide. NatB has a unique substrate specificity different from all other NATs, which requires acidic amino acids or their amides at the second position) [Hong 2017]; the auxiliary subunit Naa25 of NatB forms a horseshoe-like deck to hold specifically its catalytic subunit Naa20. The first two amino acids Met and Asp of a substrate peptide mediate the major interactions with the active site in the Naa20 subunit. The hydrogen bonds between the substrate Asp and pocket residues of Naa20 are essential to determine the NatB substrate specificity. A hydrogen bond between the amino group of the substrate Met and a carbonyl group in the Naa20 active site directly anchors the substrate toward acetyl-CoA Unique molecular mechanism of specific N-terminal acetylation acted by NatB, substrate recognition and acetylation of NatB, overview [Hong 2017]
Variants in Candida albicans: A77S (site-directed mutagenesis of the Naa20 subunit, altered reaction kinetics compared to wild-type enzyme) [Hong 2017]; E25A (site-directed mutagenesis of the Naa20 subunit, altered reaction kinetics compared to wild-type enzyme) [Hong 2017]; F112A (site-directed mutagenesis of the Naa20 subunit, altered reaction kinetics compared to wild-type enzyme) [Hong 2017]; F112H (site-directed mutagenesis of the Naa20 subunit, altered reaction kinetics compared to wild-type enzyme) [Hong 2017]; F27A (site-directed mutagenesis of the Naa20 subunit, altered reaction kinetics compared to wild-type enzyme) [Hong 2017]; F27Y (site-directed mutagenesis of the Naa20 subunit, altered reaction kinetics compared to wild-type enzyme) [Hong 2017]; F490A/F493A (site-directed mutagenesis of the Naa25 subunit) [Hong 2017]; G140A (site-directed mutagenesis of the Naa20 subunit, altered reaction kinetics compared to wild-type enzyme) [Hong 2017]; H74A (site-directed mutagenesis of the Naa20 subunit, altered reaction kinetics compared to wild-type enzyme) [Hong 2017]; H74A/T76A (site-directed mutagenesis of the Naa20 subunit, altered reaction kinetics compared to wild-type enzyme) [Hong 2017]; L23A (site-directed mutagenesis of the Naa20 subunit, altered reaction kinetics compared to wild-type enzyme) [Hong 2017]; generation of a deletion mutant (residues 1-170) of the catalytic subunit Naa20. Structure of mutant NatB/Naa20 (residue 1-170) in complex with a peptide substrate MEAHNK-biotin and structure of NatB/Naa20 (full-length) in complex with a bisubstrate inhibitor CoA-MDSEVAALVID [Hong 2017]; T24P (site-directed mutagenesis of the Naa20 subunit, altered reaction kinetics compared to wild-type enzyme) [Hong 2017]; T76A (site-directed mutagenesis of the Naa20 subunit, altered reaction kinetics compared to wild-type enzyme) [Hong 2017]; Y124F (site-directed mutagenesis of the Naa20 subunit, altered reaction kinetics compared to wild-type enzyme) [Hong 2017]; Y138A (site-directed mutagenesis of the Naa20 subunit, altered reaction kinetics compared to wild-type enzyme) [Hong 2017]; Y138A/Y139A (site-directed mutagenesis of the Naa20 subunit, altered reaction kinetics compared to wild-type enzyme) [Hong 2017]; Y138F (site-directed mutagenesis of the Naa20 subunit, altered reaction kinetics compared to wild-type enzyme) [Hong 2017]; Y139A (site-directed mutagenesis of the Naa20 subunit, altered reaction kinetics compared to wild-type enzyme) [Hong 2017]
Variants in Candida albicans: Y139F (site-directed mutagenesis of the Naa20 subunit, altered reaction kinetics compared to wild-type enzyme) [Hong 2017]; Y362A (site-directed mutagenesis of the Naa25 subunit) [Hong 2017]; Y404A (site-directed mutagenesis of the Naa25 subunit) [Hong 2017]
Subunits in Candida albicans: the auxiliary subunit Naa25 of NatB forms a horseshoe-like deck to hold specifically its catalytic subunit Naa20. Analysis of the structure of mutant NatB/Naa20(residue 1-170) in complex with a peptide substrate MEAHNK-biotin and of the structure of NatB/Naa20(full-length) in complex with a bisubstrate inhibitor CoA-MDSEVAALVID, structure comparisons, overview [Hong 2017]
pH optimum in Candida albicans: 8 (assay at) [Hong 2017]
Temperature optimum in Candida albicans: 30 °C (assay at) [Hong 2017]
Crystal structure in Candida albicans: purified NatB free and complexed with bisubstrate inhibitor, NatB holoenzyme in the presence of CoA and substrate peptides, best crystals are grown in a condition containing 25 mM MES, pH 6.5, 5% PEG 600, 1.5% PEG 1000, 5% glycerol, 4% 1,3-butanediol, and 5 mM DTT, improved using the NatB complex with Naa20 (residue 1-170), best crystallization condition for NatB and the inhibitor complex is 20 mM Tris, pH 7.5, 20 mM NaCl, 2.2% PEG 4000, 5% glycerol, 4% 1,3-butanediol, and 5 mM DTT, 2-4 days at room temperature, X-ray diffraction structure determination and analysis at 2.33-2.75 A resolution [Hong 2017]
Cloning in Candida albicans: genes NAA20 and NAA25, sequence comparisons, functional recombinant coexpression of a full-length auxiliary subunit Naa25 subunit (residues 1-745) with a full-length (residues 1-188) or a deletion mutant (residues 1-170) of the catalytic subunit Naa20 as heterodimeric NatB holoenzymes in Escherichia coli, recombinant expression of His- and/or FLAG-tagged NatB wild-type and mutants enzymes in Escherichia coli [Hong 2017]
Purification in Candida albicans: recombinant His-tagged wild-type and mutant NatB complexes from Escherichia coli by affinity chromatography, to homogeneity [Hong 2017]
Natural substrates and products in Saccharomyces cerevisiae: acetyl-CoA + an N-terminal L-methionyl-L-asparaginyl-[protein] -> an N-terminal Nalpha-acetyl-L-methionyl-L-asparginyl-[protein] + CoA [Oishi 2018, Alves 2018]; acetyl-CoA + an N-terminal L-methionyl-L-aspartyl-[protein] -> an N-terminal Nalpha-acetyl-L-methionyl-L-aspartyl-[protein] + CoA [Oishi 2018, Alves 2018]; acetyl-CoA + an N-terminal L-methionyl-L-glutamyl-[protein] -> an N-terminal Nalpha-acetyl-L-methionyl-L-glutamyl-[protein] + CoA [Oishi 2018, Alves 2018]; acetyl-CoA + an N-terminal L-methionyl-L-glutaminyl-[protein] -> an N-terminal Nalpha-acetyl-L-methionyl-L-glutaminyl-[protein] + CoA [Alves 2018]
Substrates and products in Saccharomyces cerevisiae: acetyl-CoA + N-terminal L-methionyl-L-glutaminyl-[influenza virus PA-X] -> an N-terminal Nalpha-acetyl-L-methionyl-L-glutaminyl-[influenza virus PA-X] + CoA [Oishi 2018]; NatB catalyzes the N-terminal acetylation of the N-terminal amino acid of its target proteins and prefers to acetylate proteins beginning with Met-Asp, Met-Glu, and Met-Asn [Oishi 2018]; acetyl-CoA + N-terminal L-methionyl-L-aspartyl-[Bax] -> an N-terminal Nalpha-acetyl-L-methionyl-L-aspartyl-[Bax] + CoA (heterologous expression of human Bax in Saccharomyces cerevisiae. Recombinant human Bax is N-terminal (Nt-)acetylated by yNaa20p and that Nt-acetylation of Bax is essential to maintain Bax in an inactive conformation in the cytosol of yeast. Human Bax displays the N-terminal Met-Asp amino-acid sequence) [Alves 2018]
Cofactors in Saccharomyces cerevisiae: acetyl-CoA [Oishi 2018, Alves 2018]
Function in Saccharomyces cerevisiae: physiological function (the enzyme is involved in vacuolar protein sorting and cell wall maintenance) [Lee 2014]; evolution (Nat3p and Mdm20p subunits form a heterodimer, named NatB, which is a member of the NAT family. Each NAT family member preferentially catalyzes the N-terminal acetylation of the N-terminal amino acid of its target proteins. NatB prefers to acetylate proteins beginning with Met-Asp, Met-Glu, and Met-Asn in yeast and mammals) [Oishi 2018]; malfunction (shutoff activity of influenza A viral PA-X is suppressed in NatB-deficient cells, and PA-X mutants that are not acetylated by NatB show reduced shutoff activities. Polymerase acidic proteins (PAs) that are not acetylated by NatB lost their function in the viral polymerase complex) [Oishi 2018]; Nat3p (equivalent to human NAA20) and Mdm20p (equivalent to human NAA25) are the components of enzyme complex NatB [Oishi 2018]; physiological function (N-terminal acetylation is a major posttranslational modification in eukaryotes catalyzed by N-terminal acetyltransferases (NATs), NatA through NatF. N-terminal acetylation modulates diverse protein functions. The N-terminal acetylation by NatB, which comprises the subunits Naa3 and MDM20 is essential in the shutoff activity of influenza virus PA-X. PA-X must be N-terminally acetylated by NatB for its shutoff activity. The second amino acid, recognized by NatB, is required for the shutoff activity of PA-X in a NatB-dependent manner. Saccharomyces cerevisiae is used as a model organism) [Oishi 2018]; malfunction (recombinant Bax accumulates in the mitochondria of yeast naa20DELTA (W303 naa20DELTA), but does not promote cytochrome c release, suggesting that an additional step is required for full activation of Bax) [Alves 2018]; the NatB enzymatic complex is constituted of two subunits, the Naa3p catalytic subunit and the accessory subunit MDM20 [Alves 2018]; physiological function (recombinant human Bax expressed in strain BY4743 is N-terminally (Nt-)acetylated by yNaa20p. Nt-acetylation of Bax is essential to maintain Bax in an inactive conformation in the cytosol of yeast. N-terminal acetylation modulates Bax targeting to mitochondria. Contribution of Bax Nt-acetylation to its regulation) [Alves 2018]
Localisation in Saccharomyces cerevisiae: cytoplasm [Alves 2018]
Variants in Saccharomyces cerevisiae: the wild-type yeast strain BY4743 transformed with the plasmid encoding wild-type influenza A PA-X, PA-X E2D, or PA-X E2N proteins barely formed any colonies, whereas wild-type yeast transformed with the plasmid encoding PA-X E2A or PA-X E2P viral proteins formed many colonies [Oishi 2018]; generation yeast naa20DELTA cells, W303 naa20DELTA, from wild-type strain W303-1B [Alves 2018]
Subunits in Saccharomyces cerevisiae: Nat3p (NAA20) and Mdm20p (NAA25) are the components of enzyme complex NatB [Oishi 2018]; heterodimer (the NatB enzymatic complex is constituted of two subunits, the Naa3p catalytic subunit and the accessory subunit MDM20) [Alves 2018]
Natural substrates and products in Mus musculus: acetyl-CoA + an N-terminal L-methionyl-L-asparaginyl-[protein] -> an N-terminal Nalpha-acetyl-L-methionyl-L-asparginyl-[protein] + CoA [Alves 2018]; acetyl-CoA + an N-terminal L-methionyl-L-aspartyl-[protein] -> an N-terminal Nalpha-acetyl-L-methionyl-L-aspartyl-[protein] + CoA [Alves 2018]; acetyl-CoA + an N-terminal L-methionyl-L-glutaminyl-[protein] -> an N-terminal Nalpha-acetyl-L-methionyl-L-glutaminyl-[protein] + CoA [Alves 2018]; acetyl-CoA + an N-terminal L-methionyl-L-glutamyl-[protein] -> an N-terminal Nalpha-acetyl-L-methionyl-L-glutamyl-[protein] + CoA [Alves 2018]
Substrates and products in Mus musculus: acetyl-CoA + N-terminal L-methionyl-L-aspartyl-[Bax] -> an N-terminal Nalpha-acetyl-L-methionyl-L-aspartyl-[Bax] + CoA (heterologous expression of human Bax in mouse embryonic fibroblasts (MEFs). Recombinant human Bax is N-terminally (Nt-)acetylated by Naa20 and that Nt-acetylation of Bax is essential to maintain Bax in an inactive conformation in the cytosol of MEF cells. Human Bax displays the N-terminal Met-Asp amino-acid sequence) [Alves 2018]
Cofactors in Mus musculus: acetyl-CoA [Alves 2018]
Function in Mus musculus: malfunction (Naa25 inactivation is embryonic lethal in homozygocity. Recombinant Bax accumulates in the mitochondria of Naa25-/- MEF cells, but does not promote cytochrome c release, suggesting that an additional step is required for full activation of Bax) [Alves 2018]; the NatB enzymatic complex is constituted of two subunits, the NAA20 catalytic subunit and the accessory subunit NAA25 [Alves 2018]; physiological function (recombinant human Bax expressed in MEF cells is N-terminal (Nt-)acetylated by Naa20p. Nt-acetylation of Bax is essential to maintain Bax in an inactive conformation in the cytosol of the cells. N-terminal acetylation modulates Bax targeting to mitochondria. Contribution of Bax Nt-acetylation to its regulation) [Alves 2018]
Localisation in Mus musculus: cytoplasm [Alves 2018]
Source tissue in Mus musculus: MEF cell [Alves 2018]
Variants in Mus musculus: generation of Naa25-/- MEF cells and of NAA25-knockout mice [Alves 2018]
Subunits in Mus musculus: heterodimer (the NatB enzymatic complex is constituted of two subunits, the NAA20 catalytic subunit and the accessory subunit NAA25) [Alves 2018]
Natural substrates and products in Saccharomyces cerevisiae ATCC 204508: acetyl-CoA + an N-terminal L-methionyl-L-asparaginyl-[protein] -> an N-terminal Nalpha-acetyl-L-methionyl-L-asparginyl-[protein] + CoA [Oishi 2018, Alves 2018]; acetyl-CoA + an N-terminal L-methionyl-L-aspartyl-[protein] -> an N-terminal Nalpha-acetyl-L-methionyl-L-aspartyl-[protein] + CoA [Oishi 2018, Alves 2018]; acetyl-CoA + an N-terminal L-methionyl-L-glutamyl-[protein] -> an N-terminal Nalpha-acetyl-L-methionyl-L-glutamyl-[protein] + CoA [Oishi 2018, Alves 2018]; acetyl-CoA + an N-terminal L-methionyl-L-glutaminyl-[protein] -> an N-terminal Nalpha-acetyl-L-methionyl-L-glutaminyl-[protein] + CoA [Alves 2018]
Substrates and products in Saccharomyces cerevisiae ATCC 204508: acetyl-CoA + N-terminal L-methionyl-L-glutaminyl-[influenza virus PA-X] -> an N-terminal Nalpha-acetyl-L-methionyl-L-glutaminyl-[influenza virus PA-X] + CoA [Oishi 2018]; NatB catalyzes the N-terminal acetylation of the N-terminal amino acid of its target proteins and prefers to acetylate proteins beginning with Met-Asp, Met-Glu, and Met-Asn [Oishi 2018]; acetyl-CoA + N-terminal L-methionyl-L-aspartyl-[Bax] -> an N-terminal Nalpha-acetyl-L-methionyl-L-aspartyl-[Bax] + CoA (heterologous expression of human Bax in Saccharomyces cerevisiae. Recombinant human Bax is N-terminal (Nt-)acetylated by yNaa20p and that Nt-acetylation of Bax is essential to maintain Bax in an inactive conformation in the cytosol of yeast. Human Bax displays the N-terminal Met-Asp amino-acid sequence) [Alves 2018]
Function in Caenorhabditis elegans: metabolism (the enzyme controls the levels of acetyl-coenzyme A by antagonizing the acetyl-CoA hydrolase ACER-1) [Gao 2015]; physiological function (the enzyme is required for normal levels of global histone acetylation in the germline) [Gao 2015]
Localisation in Caenorhabditis elegans: nucleus [Gao 2015]
Source tissue in Caenorhabditis elegans: gonad [Gao 2015]
Natural substrates and products in Mus musculus C57BL/6: acetyl-CoA + an N-terminal L-methionyl-L-asparaginyl-[protein] -> an N-terminal Nalpha-acetyl-L-methionyl-L-asparginyl-[protein] + CoA [Alves 2018]; acetyl-CoA + an N-terminal L-methionyl-L-aspartyl-[protein] -> an N-terminal Nalpha-acetyl-L-methionyl-L-aspartyl-[protein] + CoA [Alves 2018]; acetyl-CoA + an N-terminal L-methionyl-L-glutaminyl-[protein] -> an N-terminal Nalpha-acetyl-L-methionyl-L-glutaminyl-[protein] + CoA [Alves 2018]; acetyl-CoA + an N-terminal L-methionyl-L-glutamyl-[protein] -> an N-terminal Nalpha-acetyl-L-methionyl-L-glutamyl-[protein] + CoA [Alves 2018]
Substrates and products in Mus musculus C57BL/6: acetyl-CoA + N-terminal L-methionyl-L-aspartyl-[Bax] -> an N-terminal Nalpha-acetyl-L-methionyl-L-aspartyl-[Bax] + CoA (heterologous expression of human Bax in mouse embryonic fibroblasts (MEFs). Recombinant human Bax is N-terminally (Nt-)acetylated by Naa20 and that Nt-acetylation of Bax is essential to maintain Bax in an inactive conformation in the cytosol of MEF cells. Human Bax displays the N-terminal Met-Asp amino-acid sequence) [Alves 2018]
Natural substrates and products in Candida albicans ATCC MYA-2876: acetyl-CoA + an N-terminal L-methionyl-L-asparaginyl-[protein] -> an N-terminal Nalpha-acetyl-L-methionyl-L-asparginyl-[protein] + CoA [Hong 2017]; acetyl-CoA + an N-terminal L-methionyl-L-aspartyl-[protein] -> an N-terminal Nalpha-acetyl-L-methionyl-L-aspartyl-[protein] + CoA [Hong 2017]; acetyl-CoA + an N-terminal L-methionyl-L-glutaminyl-[protein] -> an N-terminal Nalpha-acetyl-L-methionyl-L-glutaminyl-[protein] + CoA [Hong 2017]; acetyl-CoA + an N-terminal L-methionyl-L-glutamyl-[protein] -> an N-terminal Nalpha-acetyl-L-methionyl-L-glutamyl-[protein] + CoA [Hong 2017]
Substrates and products in Candida albicans ATCC MYA-2876: substrate specificity of NatB is determined by the first two amino acids of the substrate protein/peptide. The substrate's N-terminus is anchored into the NatB catalytic pocket by hydrogen bonds. The first two amino acids Met and Asp of a substrate peptide mediate the major interactions with the active site in the Naa20 subunit. The hydrogen bonds between the substrate Asp and pocket residues of Naa20 are essential to determine the NatB substrate specificity. A hydrogen bond between the amino group of the substrate Met and a carbonyl group in the Naa20 active site directly anchors the substrate toward acetyl-CoA. NatB has a unique substrate specificity different from all other NATs, which requires acidic amino acids or their amides at the second position. No activity with the NatC substrate MLRFVTANSQDNGRPVGRK and with the NatA substrate SASEAG [Hong 2017]
Function in Arabidopsis thaliana: physiological function (the NatB complex activity is required for flowering time regulation and for leaf, inflorescence, flower, fruit and embryonic development. NatB-mediated N-alpha-terminal acetylation of proteins is pleiotropically required for Arabidopsis development) [Ferrandez-Ayela 2013]

Enzyme: EC 2.3.1.254: N-terminal methionine Nalpha-acetyltransferase NatB.
Class: Transferases > Acyltransferases > Transferring groups other than aminoacyl groups
Synonyms: CRA-1, EC 2.3.1.88, MDM20, Mdm20p, N-acetyltransferase 3, N-terminal acetyltransferase, N-terminal acetyltransferase B complex catalytic subunit NAA20, NAA20, NAA25, Naa50p, NAT3, Nat3p, NAT5/SAN, natB, NatB N-alpha-terminal acetylation complex, TCU2
MetaCyc pathways: Ac/N-end rule pathway; Arg/N-end rule pathway (eukaryotic)
Protein in Homo sapiens: studied in [Starheim 2008, Evjenth 2009]; NAA20 (P61599), NAA25 (Q14CX7) (subunits Naa20 and Naa25 of enzyme complex NatB) [Oishi 2018]
Names used in Homo sapiens: N-acetyltransferase 3 [Starheim 2008]; NAT3 [Starheim 2008]; Naa50p [Evjenth 2009]; NAT5/SAN [Evjenth 2009]; N-terminal acetyltransferase B complex catalytic subunit NAA20 (UniProt) [Oishi 2018]; NAA20 [Oishi 2018]; NAA25 [Oishi 2018]; natB [Oishi 2018]
Protein in Candida albicans: NAA20 (Q5AAR6), NAA25 (Q5AB99) (subunits Naa20 and Naa25 of enzyme complex NatB) [Hong 2017]
Names used in Candida albicans: N-terminal acetyltransferase [Hong 2017]; NAA20 [Hong 2017]; NAA25 [Hong 2017]; natB [Hong 2017]
Protein in Saccharomyces cerevisiae: studied in [Lee 2014]; NAT3 (Q06504), MDM20 (Q12387) (subunits Nat3p and Mdm20p of enzyme complex NatB) [Oishi 2018, Alves 2018]
Names used in Saccharomyces cerevisiae: NAA20 (catalytic subunit of NatB N-terminal acetylase) [Lee 2014]; MDM20 [Oishi 2018, Alves 2018]; Mdm20p [Oishi 2018, Alves 2018]; NAT3 [Oishi 2018, Alves 2018]; Nat3p [Oishi 2018, Alves 2018]; natB [Oishi 2018, Alves 2018]
Protein in Mus musculus: Naa20 (P61600), Naa25 (Q8BWZ3) (subunits Naa20 and Naa25 of enzyme complex NatB) [Alves 2018]
Names used in Mus musculus: N-terminal acetyltransferase B complex catalytic subunit NAA20 (UniProt) [Alves 2018]; NAA20 [Alves 2018]; NAA25 [Alves 2018]; natB [Alves 2018]
Protein in Saccharomyces cerevisiae ATCC 204508: NAT3 (Q06504), MDM20 (Q12387) (subunits Nat3p and Mdm20p of enzyme complex NatB) [Oishi 2018, Alves 2018]
Protein in Caenorhabditis elegans: studied in [Gao 2015]
Names used in Caenorhabditis elegans: CRA-1 [Gao 2015]
Protein in Mus musculus C57BL/6: Naa20 (P61600), Naa25 (Q8BWZ3) (subunits Naa20 and Naa25 of enzyme complex NatB) [Alves 2018]
Protein in Candida albicans ATCC MYA-2876: NAA20 (Q5AAR6), NAA25 (Q5AB99) (subunits Naa20 and Naa25 of enzyme complex NatB) [Hong 2017]
Protein in Arabidopsis thaliana: studied in [Ferrandez-Ayela 2013]
Names used in Arabidopsis thaliana: NatB N-alpha-terminal acetylation complex [Ferrandez-Ayela 2013]; TCU2 (auxiliary subunit of the NatB N-alpha-acetyltransferase complex) [Ferrandez-Ayela 2013]
Protein in Saccharomyces cerevisiae BY4741: studied in [Lee 2014]

References:
[Starheim 2008] Starheim, K.; Arnesen, T.; Gromyko, D.; Ryningen, A.; Varhaug, J.; Lillehaug, J. Identification of the human Nalpha-acetyltransferase complex B (hNatB): A complex important for cell-cycle progression (2008), Biochem. J., 415, 325-331.
[Evjenth 2009] Evjenth, R.; Hole, K.; Karlsen, O.; Ziegler, M.; Amesen, T.; Lillehaug, J. Human Naa50p (Nat5/San) displays both protein Nalpha- and Nepsilon-acetyltransferase activity (2009), J. Biol. Chem., 284, 31122-31129.
[Lee 2014] Lee, K.E.; Ahn, J.Y.; Kim, J.M.; Hwang, C.S. Synthetic lethal screen of NAA20, a catalytic subunit gene of NatB N-terminal acetylase in Saccharomyces cerevisiae (2014), J. Microbiol., 52, 842-848.
[Gao 2015] Gao, J.; Kim, H.M.; Elia, A.E.; Elledge, S.J.; Colaiacovo, M.P. NatB domain-containing CRA-1 antagonizes hydrolase ACER-1 linking acetyl-CoA metabolism to the initiation of recombination during C. elegans meiosis (2015), PLoS Genet., 11, e1005029.
[Ferrandez-Ayela 2013] Ferrandez-Ayela, A.; Micol-Ponce, R.; Sanchez-Garcia, A.; Alonso-Peral, M.; Micol, J.; Ponce, M. Mutation of an Arabidopsis NatB N-alpha-terminal acetylation complex component causes pleiotropic developmental defects (2013), PLoS ONE, 8, e80697.
[Oishi 2018] Oishi, K.; Yamayoshi, S.; Kozuka-Hata, H.; Oyama, M.; Kawaoka, Y. N-terminal acetylation by NatB is required for the shutoff activity of influenza A virus PA-X (2018), Cell Rep., 24, 851-860 .
[Alves 2018] Alves, S.; Neiri, L.; Rodrigues Chaves, S.; Trindade, V.D.; Manon, S.; Dominguez, V.; Pintado, B.; Jonckheere, V.; Van Damme, P.; Silva, R.D.; Aldabe, R.; Corte-Real, M. N-terminal acetylation modulates Bax targeting to mitochondria (2018), Int. J. Biochem. Cell Biol., 95, 35-42 .
[Hong 2017] Hong, H.; Cai, Y.; Zhang, S.; Ding, H.; Wang, H.; Han, A. Molecular basis of substrate specific acetylation by N-terminal acetyltransferase NatB (2017), Structure, 25, 641-649.e3 .